# TRIM47 (tripartite motif containing 47)

Organism: Homo sapiens
Source: UbiBrowser, known E3 ligase substrates

E3 family: RING

Substrates (3):
- ILF3 (interleukin enhancer binding factor 3): Vesicular Stomatitis Virus (VSV) infection induces the up-regulation and activation of Tim-3 in macrophages which in turn recruited the E3 ubiquitin ligase TRIM47 to the zinc finger domain of NF90 and initiated a proteasome-dependent degradation via K48-linked ubiquitination at Lys297; PMID 34110282
- SMAD4 (SMAD family member 4): TRIM47 is up-regulated in colorectal cancer, promoting ubiquitination and degradation of SMAD4; PMID 30979374
- TP53 (tumor protein p53): TRIM47 promotes malignant progression of renal cell carcinoma by degrading P53 through ubiquitination; PMID 33622324
